Organism: Bacteria and Archaea
Source: COG database 2024

Orthologous groups:
- PucG: Archaeal aspartate aminotransferase or a related aminotransferase, includes purine catabolism protein PucG (COG0075; category amino acid transport and metabolism, nucleotide transport and metabolism; PDB 3NNK)
- SerA: Phosphoglycerate dehydrogenase or related dehydrogenase (COG0111; category coenzyme transport and metabolism; PDB 3OET)
- GlyA: Glycine/serine hydroxymethyltransferase (COG0112; category amino acid transport and metabolism; PDB 1BJ4)
- SerB: Phosphoserine phosphatase (COG0560; category amino acid transport and metabolism; PDB 3N28)
- SerC: Phosphoserine aminotransferase (COG1932; category coenzyme transport and metabolism, amino acid transport and metabolism; PDB 1BJN)

Pathway or functional system: Serine biosynthesis
